Regulon: lysR regulon
Organism: Escherichia coli str. K-12 substr. MG1655
Source: Abasy Atlas
Regulator gene: b2839, DNA-binding transcriptional dual regulator LysR

Activated targets (1):
- lysA (b2838), LysA: strong evidence

Repressed targets (1):
- lysR (b2839), LysR DNA-binding transcriptional dual regulator: strong evidence
